Caption: The selenol in the sample can undergo oxidation to form the seleninate, which then undergoes rapid β-syn elimination to produce the dehydroalanine-containing peptide (species D). The truncated peptide (species E) is potentially explained by attack of the nucleophilic seleninate oxygen onto the carbonyl of the amide backbone, resulting in a cyclic seleninate ester and elimination of the Sec residue (lower pathway). Species F can be produced through a radical mechanism. Initiation of the radical could be photo-induced or alternatively, the selenolate can react with molecular oxygen to produce the selanyl radical and superoxide. The selanyl radical could recombine with molecular oxygen resulting in a seleninyl radical that can break down into selenium dioxide (SeO2) and an alanine-containing peptide.
Paper: Synthesis of alpha-methyl selenocysteine and its utilization as a glutathione peroxidase mimic. Robert J. Wehrle, et al. J Pept Sci. ;25(6):e3173-e3173. PMC6785838, F6
Pathway figure: Synthesis of alpha-methyl selenocysteine and its utilization as a glutathione peroxidase mimic
